# KIF5C
Type: protein
Organism: Homo sapiens
Identifier: O60282
Protein name: Kinesin heavy chain isoform 5C

Targets:
- KIF5C up-regulates Organelle_transport (phenotype) (indirect). PMID 9438838
- KIF5C up-regulates Plus-end directed sliding movement (phenotype) (indirect). PMID 19773780
- KIF5C up-regulates the activity of TRAK2 by binding. PMID 24161670